Type: protein
Organism: Homo sapiens

Curated causal relations that act on it:
- NEDD4 (E3 ubiquitin-protein ligase NEDD4) up-regulates the quantity of [this protein] by monoubiquitination at Lys171 (FAKNPGQkGLDLEMA), Lys 143 (KLKAQIPkMEQELKE), Lys149 (PKMEQELkEPGRFKD).
  Evidence (PMID 21813641; Homo sapiens, HEK-293 cell): Here we revealed a previously unknown mechanism that regulates hDCNL1. In cultured mammalian cells ectopically expressed hDCNL1 was mono-ubiquitinated predominantly at K143, K149, and K171. Using a classical chromatographic purification strategy, we identified Nedd4-1 as an E3 ligase that can catalyze mono-ubiquitination of hDCNL1 in a reconstituted ubiquitination system.Taken together, these results suggest a mono-ubiquitination-mediated mechanism that governs nuclear-cytoplasmic trafficking of hDCNL1,

Regulated entity: DCUN1D1
Identifier: Q96GG9
Protein name: DCN1-like protein 1